Akp4 (MGI:MGI:87985)
Organism: Mus musculus
Type: Gene Ontology causal activity model

Annotated activities:
- Akp4 has alkaline phosphatase activity [PMID 2575484]
Other statements:
- Akp4 has no recorded location [GO_REF:0000015]